Automatic matches of the figure's words to Homo sapiens gene names (unchecked): MC1R, APC, GSK3B, CTNNB1

Caption: PAK4 is activated downstream of PKA in the α-MSH signaling pathway and activates the CREB–MITF pathway. PAK4 phosphorylates β-catenin and activates TCF/LEF-dependent transcription, but the Wnt ligands that activate PAK4 remain unclear. PAK4 also functions downstream of Ras, but the exact mechanism is unknown. MITF microphthalmia-associated transcription factor
Paper: PAK4 signaling in health and disease: defining the PAK4–CREB axis. So-Yoon Won, et al. Exp Mol Med. 2019 Feb;51(2):11. PMC6372590, F5
Pathway figure: PAK4 signaling in health and disease: defining the PAK4–CREB axis
